MNXR193778: reaction in the MetaNetX namespace

Reaction: GDP (MNXM1103285) + P. gingivalis alpha-D-mannosyl-[allosaminyl]-phosphoglycerol-lipid A (penta-acylated) (MNXM1132826) + H(+) (MNXM1) = GDP-alpha-D-mannose (MNXM1104188) + P. gingivalis allosaminyl-phosphoglycerol-lipid A (penta-acylated) (MNXM1132823)
Mass and charge balanced.
Compounds:
- GDP (MNXM1103285; chebi:58189), C10H12N5O11P2, charge -3, SMILES NC1=NC2=C(N=CN2[C@@H]2O[C@H](COP(=O)([O-])OP(=O)([O-])[O-])[C@@H](O)[C@H]2O)C(=O)N1
- P. gingivalis alpha-D-mannosyl-[allosaminyl]-phosphoglycerol-lipid A (penta-acylated) (MNXM1132826; metacycM:CPD-24255), C124H224N3O52P3, charge -6, SMILES CCCCCCCCCCCCCCCC(=O)O[C@H](CCCCCCCCCCCC(C)C)CC(=O)N[C@H]1[C@H](OC[C@H]2O[C@H](OP(=O)([O-])[O-])[C@H](NC(=O)C[C@H](O)CCCCCCCCCCCC(C)C)[C@@H](OC(=O)C[C@H](O)CCCCCCCCCCCCC)[C@@H]2O)O[C@H](CO[C@]2(C(=O)[O-])C[C@@H](O[C@]3(C(=O)[O-])C[C@@H](O)[C@@H](O)[C@@H]([C@H](O)CO)O3)[C@@H](OP(=O)([O-])OC[C@H](CO[C@H]3O[C@H](CO)[C@@H](O)[C@@H](O)[C@H]3[NH3+])O[C@H]3O[C@H](CO)[C@@H](O)[C@H](O)[C@@H]3O)[C@@H]([C@H](O)CO)O2)[C@@H](OP(=O)([O-])[O-])[C@@H]1OC(=O)C[C@H](O)CCCCCCCCCC(C)C
- H(+) (MNXM1; mnx:PROTON), H, charge 1, SMILES [H+]
- GDP-alpha-D-mannose (MNXM1104188; chebi:57527), C16H23N5O16P2, charge -2, SMILES NC1=NC2=C(N=CN2[C@@H]2O[C@H](COP(=O)([O-])OP(=O)([O-])O[C@H]3O[C@H](CO)[C@@H](O)[C@H](O)[C@@H]3O)[C@@H](O)[C@H]2O)C(=O)N1
- P. gingivalis allosaminyl-phosphoglycerol-lipid A (penta-acylated) (MNXM1132823; metacycM:CPD-24252), C118H214N3O47P3, charge -6, SMILES CCCCCCCCCCCCCCCC(=O)O[C@H](CCCCCCCCCCCC(C)C)CC(=O)N[C@H]1[C@H](OC[C@H]2O[C@H](OP(=O)([O-])[O-])[C@H](NC(=O)C[C@H](O)CCCCCCCCCCCC(C)C)[C@@H](OC(=O)C[C@H](O)CCCCCCCCCCCCC)[C@@H]2O)O[C@H](CO[C@]2(C(=O)[O-])C[C@@H](O[C@]3(C(=O)[O-])C[C@@H](O)[C@@H](O)[C@@H]([C@H](O)CO)O3)[C@@H](OP(=O)([O-])OC[C@@H](O)CO[C@H]3O[C@H](CO)[C@@H](O)[C@@H](O)[C@H]3[NH3+])[C@@H]([C@H](O)CO)O2)[C@@H](OP(=O)([O-])[O-])[C@@H]1OC(=O)C[C@H](O)CCCCCCCCCC(C)C
EC numbers: 2.4.1

The same reaction in each source database:
- MetaCyc RXN-22260: GDP-alpha-D-mannose + P. gingivalis allosaminyl-phosphoglycerol-lipid A (penta-acylated) => P. gingivalis alpha-D-mannosyl-[allosaminyl]-phosphoglycerol-lipid A (penta-acylated) + GDP + H+
